FOXP1
Organism: Homo sapiens

Complexes listed under this subunit:
1. FOXP1 transcription factor homodimer: FOXP1 x2 [ComplexPortal; PMID 25027557, 14755292, 37335685]